MNXR110906: cholesterol,hydrogen-donor:oxygen oxidoreductase (25-hydroxylating)

Reaction: Reduced acceptor + cholesterol + O2 = 25-hydroxycholesterol + Acceptor + H2O
Not balanced or not checked.
Compounds:
- Reduced acceptor (MNXM1102419; keggC:C00030)
- cholesterol (MNXM726122; chebi:16113), C27H46O, charge 0, SMILES CC(C)CCC[C@@H](C)[C@H]1CC[C@H]2[C@@H]3CC=C4C[C@@H](O)CC[C@]4(C)[C@H]3CC[C@]12C
- O2 (MNXM735438; chebi:15379), O2, charge 0, SMILES O=O
- 25-hydroxycholesterol (MNXM740834; chebi:42977), C27H46O2, charge 0, SMILES C[C@H](CCCC(C)(C)O)[C@H]1CC[C@H]2[C@@H]3CC=C4C[C@@H](O)CC[C@]4(C)[C@H]3CC[C@]12C
- Acceptor (MNXM8975; keggC:C00028)
- H2O (WATER; mnx:WATER), H2O, charge 0, SMILES [H]O[H]
EC numbers: 1.14.99.38 (cholesterol 25-monooxygenase)

The same reaction in each source database:
- KEGG R07218 (cholesterol,hydrogen-donor:oxygen oxidoreductase (25-hydroxylating)): Cholesterol + Reduced acceptor + Oxygen <=> 25-Hydroxycholesterol + Acceptor + H2O
